A pathway curated in 6 organisms.

Members:
- D-arabinitol 2-dehydrogenase [ribulose-forming] (EC 1.1.1.250), 3 proteins: D-arabinitol + NAD(+) = D-ribulose + NADH + H(+)
- D-arabinitol 4-dehydrogenase (EC 1.1.1.11), 3 proteins: D-arabinitol + NAD(+) = D-xylulose + NADH + H(+)

Pathway: D-arabinitol metabolism (carbohydrate metabolism).
